# S-adenosyl-L-methionine:dTDP-4-oxo-2,6-dideoxy-D-allose 3-C-methyltransferase
KEGG reaction R08933

Equation:
S-Adenosyl-L-methionine + dTDP-4-oxo-2,6-dideoxy-D-allose <=> S-Adenosyl-L-homocysteine + dTDP-3-methyl-4-oxo-2,6-dideoxy-D-glucose

Compounds:
- S-Adenosyl-L-methionine (C00019, C15H22N6O5S)
- S-Adenosyl-L-homocysteine (C00021, C14H20N6O5S)
- dTDP-4-oxo-2,6-dideoxy-D-allose (C11928, C16H24N2O14P2)
- dTDP-3-methyl-4-oxo-2,6-dideoxy-D-glucose (C18035, C17H26N2O14P2)

Substrate-product pairs:
- S-Adenosyl-L-methionine / S-Adenosyl-L-homocysteine (RC00003)
- dTDP-4-oxo-2,6-dideoxy-D-allose / dTDP-3-methyl-4-oxo-2,6-dideoxy-D-glucose (RC01404)

Pathways:
- Polyketide sugar unit biosynthesis (map00523)
- Metabolic pathways (map01100)
- Biosynthesis of secondary metabolites (map01110)
- Biosynthesis of nucleotide sugars (map01250)

Modules:
- dTDP-L-mycarose biosynthesis (M00798)

Enzymes:
- (EC 2.1.1.-)

Orthologs:
- NDP-4-keto-2,6-dideoxyhexose 3-C-methyltransferase (eryBIII, tylCIII, K13317)
